# Timolol (INN)
KEGG drug D08600
Also called: Betimol (TN)

Properties
* Formula: C13H24N4O3S
* Exact mass: 316.1569
* Mol weight: 316.42

Efficacy
* Antiglaucoma, beta-Adrenergic rceptor antagonist

Targets
* ADRB1
* ADRB2

Pathways of the targets
* Calcium signaling pathway (hsa04020)
* cGMP-PKG signaling pathway (hsa04022)
* cAMP signaling pathway (hsa04024)
* Neuroactive ligand-receptor interaction (hsa04080)
* Adrenergic signaling in cardiomyocytes (hsa04261)

Metabolism
* Enzyme: CYP2D6

Class
* Cardiovascular agent
* DG01466  Adrenergic receptor antagonist
* DG01464  beta-Adrenergic receptor antagonist (Beta blocker)
* Ophthalmic agent
* DG03201  Intraocular pressure lowering agent
* Metabolizing enzyme substrate
* DG01644  CYP2D6 substrate

Classification
* Anatomical Therapeutic Chemical (ATC) classification > C CARDIOVASCULAR SYSTEM > C07 BETA BLOCKING AGENTS > C07A BETA BLOCKING AGENTS > C07AA Beta blocking agents, non-selective > C07AA06 Timolol
* Anatomical Therapeutic Chemical (ATC) classification > S SENSORY ORGANS > S01 OPHTHALMOLOGICALS > S01E ANTIGLAUCOMA PREPARATIONS AND MIOTICS > S01ED Beta blocking agents > S01ED01 Timolol
* Drug groups > Cardiovascular agent > DG01466  Adrenergic receptor antagonist > DG01464  beta-Adrenergic receptor antagonist (Beta blocker) > DG00306  Timolol
* Drug groups > Ophthalmic agent > DG03201  Intraocular pressure lowering agent > DG00306  Timolol
* Drug groups > Metabolizing enzyme substrate > DG01644  CYP2D6 substrate > DG00306  Timolol
* Target-based classification of drugs > G Protein-coupled receptors > Rhodopsin family > Adrenaline > ADRB1
* Target-based classification of drugs > G Protein-coupled receptors > Rhodopsin family > Adrenaline > ADRB2
* Drug metabolizing enzymes and transporters [br08309.html] > Drug metabolizing enzymes

Comment
* Propranolol derivative
* Same as: C07141
* ATC code: C07AA06 S01ED01
* Chemical structure group: DG00306
* Product (DG00306): D00378<US> D00603<JP/US>

Cross-references
* CAS: 26839-75-8
* PubChem: 96025284
* ChEBI: 9599
* PDB-CCD: TIM[PDBj]
* LigandBox: D08600
* NIKKAJI: J10.426D
